enabled by NUS1RER2 Scer
Organism: Saccharomyces cerevisiae S288C
Type: Gene Ontology causal activity model
Gene products: CPX-162

Activities:
1. activity of CPX-162 [direct assay: PMID 24868093]
   occurs in: lipid droplet [PMID 24868093]